MNXR123864: RXNQT-4356.c

Reaction: indol-3-ylmethyl-glutathione (MNXM18653) + H2O (WATER) = glutathione (MNXM490899) + indole-3-methanol (MNXM5182)
Mass and charge balanced.
Compounds:
- indol-3-ylmethyl-glutathione (MNXM18653; metacycM:CPDQT-425), C19H23N4O6S, charge -1, SMILES [NH3+][C@@H](CCC(=O)N[C@@H](CSCC1=CNC2=C1C=CC=C2)C(=O)NCC(=O)[O-])C(=O)[O-]
- H2O (WATER; mnx:WATER), H2O, charge 0, SMILES [H]O[H]
- glutathione (MNXM490899; chebi:57925), C10H16N3O6S, charge -1, SMILES [NH3+][C@@H](CCC(=O)N[C@@H](CS)C(=O)NCC(=O)[O-])C(=O)[O-]
- indole-3-methanol (MNXM5182; chebi:24814), C9H9NO, charge 0, SMILES OCC1=CNC2=C1C=CC=C2

The same reaction in each source database:
- MetaCyc RXNQT-4356: indole-3-carbinol + glutathione => indol-3-ylmethyl-glutathione + H2O
- ModelSEED rxn27080 (RXNQT-4356.c): GSH + indole-3-carbinol = H2O + indol-3-ylmethyl-glutathione
